cyb5r2 (ZFIN:ZDB-GENE-060825-83)
GO-CAM causal activity model. Organism: Danio rerio.

Annotated activities:
- cyb5r2 acts causally upstream of or within response to yeast [PMID 23947337]